Organisms with evidence: Escherichia coli K-12 substr. MG1655, Thermotoga maritima
Source: MetaCyc

Steps:
1. D-gluconate 6-phosphate => 2-dehydro-3-deoxy-D-gluconate 6-phosphate + H2O (EC 4.2.1.12)
   enzyme: phosphogluconate dehydratase [Escherichia coli], encoded by edd (b1851); inhibited by Cd2+, EDTA, Cu2+, hydrogen peroxide, superoxide, p-chloromercuriphenylsulfonate; located in cytosol
2. 2-dehydro-3-deoxy-D-gluconate 6-phosphate => D-glyceraldehyde 3-phosphate + pyruvate (EC 4.1.2.55, 4.1.2.14)
   enzyme: 2-keto-3-deoxygluconate 6-phosphate aldolase [Escherichia coli], encoded by eda (b1850); inhibited by D-glyceraldehyde 3-phosphate (competitive), D-gluconate 6-phosphate (competitive); located in cytosol
   enzyme: 2-dehydro-3-deoxy-D-gluconate-6-phosphate aldolase [Dickeya dadantii], encoded by kdgA (Dda3937_03573)
   enzyme: 2-dehydro-3-deoxy-phosphogluconate aldolase [Salmonella enterica subsp. enterica serovar Typhimurium str. 14028S], encoded by dgaF (STM14_4543)
   enzyme: 2-dehydro-3-deoxy-phosphogluconate aldolase [Thermotoga maritima], encoded by TM0066 (Q9WXS1)
   enzyme: 2-dehydro-3-deoxy-phosphogluconate aldolase [Paraglaciecola sp. T6c], encoded by eda (Patl_0974)
   enzyme: 2-dehydro-3-deoxy-D-gluconate-6-phosphate D-glyceraldehyde-3-phosphate-lyase (pyruvate-forming), gene not recorded (protein 2-keto-3-deoxy-(6-phospho)-gluconate aldolase subunit)
   enzyme: 2-dehydro-3-deoxy-phosphogluconate aldolase [Thermoproteus tenax], encoded by kdgA

Genes (5): edd, eda, kdgA, dgaF, TM0066

Pathway name: Entner-Doudoroff shunt

Identifier: ENTNER-DOUDOROFF-PWY
Pathway class: Entner-Doudoroff Pathways
Part of: superpathway of glycolysis and the Entner-Doudoroff pathway; Entner-Doudoroff pathway I
Linked pathways: D-gluconate 6-phosphate -> D-gluconate degradation -> L-idonate degradation -> pentose phosphate pathway (oxidative branch) I; D-glyceraldehyde 3-phosphate -> glycolysis I (from glucose 6-phosphate); pyruvate -> pyruvate decarboxylation to acetyl CoA I; 2-dehydro-3-deoxy-D-gluconate 6-phosphate -> D-galacturonate degradation I
Expected taxonomic range: Eukaryota; Bacteria
References: PMID 15659677, 9657988, 8751891

Summary:
The Entner-Doudoroff pathway joins the pentose phosphate pathway (oxidative branch) to glycolysis via two steps, catalyzed by inducible enzymes.

This pathway is important to Escherichia coli because sugar acids, which are significant nutrients in both of its habitats, intestinal and aquatic, are metabolized via this pathway. Strains that are mutationally blocked in this pathway are unable to grow on gluconate, glucuronate, or galacturonate and are also unable to colonize the mouse intestine [PMID 8751891]. The uronic acids feed into the pathway's sole intermediate, 2-keto-3-deoxy-6-phospho-gluconate so the dependence of their metabolism on an intact Entner-Doudoroff pathway is clear [PMID 9657988]. The dependence of gluconate's metabolism on an intact Entner-Doudoroff pathway is less obvious because it is also metabolized via the pentose phosphate pathway.

Enzymes of the Entner-Doudoroff pathway are induced by growth on gluconate, glucuronate, or methyl-β-D-glucuronide; phosphate or carbon limitation [PMID 15659677].
